SH2B1
Type: protein
Organism: Homo sapiens
Identifier: Q9NRF2
Protein name: SH2B adapter protein 1

Targets:
SH2B1 up-regulates the activity of JAK2 by binding. PMID 27154742
SH2B1 down-regulates the activity of BLNK by dephosphorylation. PMID 32323266
SH2B1 down-regulates the activity of CD79A by dephosphorylation. PMID 32323266
SH2B1 down-regulates the activity of CD79B by dephosphorylation; target in SIGNOR-C433; SIGNOR-C434; SIGNOR-C435; SIGNOR-C436. PMID 32323266
SH2B1 down-regulates the activity of SYK by dephosphorylation. PMID 32323266